Pathway: spermidine biosynthesis
Organism: Bacillus cereus (strain ATCC 14579 / DSM 31 / CCUG 7414 / JCM 2152 / NBRC 15305 / NCIMB 9373 / NCTC 2599 / NRRL B-3711)

Class: Amine and polyamine biosynthesis

Sub-pathway: spermidine from putrescine
Step 1 of 1: Polyamine aminopropyltransferase 1, gene speE1 (BC_5371), UniProt Q814Q1, EC 2.5.1.16
  S-adenosyl 3-(methylsulfanyl)propylamine + putrescine = S-methyl-5'-thioadenosine + spermidine + H(+) [RHEA:12721]
  Location: Cytoplasm
  Evidence for the pathway: by sequence model
Step 1 of 1: Polyamine aminopropyltransferase 2, gene speE2 (BC_5213), UniProt Q815E8, EC 2.5.1.16
  S-adenosyl 3-(methylsulfanyl)propylamine + putrescine = S-methyl-5'-thioadenosine + spermidine + H(+) [RHEA:12721]
  Location: Cytoplasm
  Function: Catalyzes the irreversible transfer of a propylamine group from the amino donor S-adenosylmethioninamine (decarboxy-AdoMet) to putrescine (1,4-diaminobutane) to yield spermidine.
  Evidence for the pathway: by sequence model
